Organism: Bacillales
Source: RegPrecise 3
Regulator type: RNA regulatory element
Genomes: Bacillus clausii KSM-K16 (2 genes); Oceanobacillus iheyensis HTE831 (2 genes); Bacillus subtilis subsp. subtilis str. 168 (2 genes); Bacillus cereus ATCC 14579 (3 genes); Geobacillus kaustophilus HTA426 (2 genes); Bacillus halodurans C-125 (1 genes); Bacillus licheniformis DSM 13 (2 genes); Bacillus pumilus SAFR-032 (2 genes); Bacillus amyloliquefaciens FZB42 (1 genes); Anoxybacillus flavithermus WK1 (1 genes)

Regulated gene orthologs, most conserved first:
- ykoY (Membrane protein TerC, possibly involved in tellurium resistance): 10 of 10 genomes (ABC0758, OB3036, BSU13440, BC1309, GK0610, BH2553, BLi01498, BPUM_1236, RBAM_013210, Aflv_2033)
- yybP (Putative secreted protein): 3 of 10 genomes (BSU40560, BLi00708, BPUM_3024)
- yrzF (Predicted Ser/Thr protein kinase): 2 of 10 genomes (ABC3139, OB1285)
- COG3339 (Hypothetical protein, COG3339): 2 of 10 genomes (BC0827, GK0609)
- ykoX (DedA family protein): 1 of 10 genomes (BC0828)

Regulog: yybP-ykoY - Bacillales
Regulator family: RF00080
